NOX3 (Homo sapiens): relations recorded in HumanCyc
The pairs below are inferred automatically from reactions and complexes. Any citations are for those, not for the pair itself.

NOX3 catalyses a step that follows the step catalysed by DNM1; DNM1L; DNM2; DNM3; LHPP; LSG1; MTG1; NADK [PMID 11594753]; NAXD [PMID 21994945]; NNT [PMID 10673423]; NTPCR [PMID 17291528]; PPA1; PPA2; PRUNE1.
NOX3 catalyses a step that precedes the step catalysed by CAT [PMID 10666617, 12872997]; EPX; GPX1 [PMID 5549561, 8204670]; GPX2 [PMID 8428933]; GPX3 [PMID 3619451, 3668526]; GPX5; GPX6; GPX7 [PMID 22157330]; GPX8; LPO; PRDX1; PRDX2; PXDN; PXDNL; TPO.
NOX3 controls consumption of NAD(P)H; dioxygen [PMID 12716910, 15824103, 16329988, 16507994, 16636067, 16762923 and 3 more]; hydron.
NOX3 controls production of hydrogen peroxide.